Organism: Chlorobium chlorochromatii (strain CaD3)

Sub-pathway: (S)-dihydroorotate from bicarbonate
Step 2 of 3: Aspartate carbamoyltransferase catalytic subunit, gene pyrB (Cag_1334), UniProt Q3AQY1, EC 2.1.3.2
  carbamoyl phosphate + L-aspartate = N-carbamoyl-L-aspartate + phosphate + H(+) [RHEA:20013]
  Evidence for the pathway: by sequence model

Pathway: UMP biosynthesis via de novo pathway (pyrimidine metabolism) in Chlorobium chlorochromatii (strain CaD3).
